Left side:
- L-methionyl-[protein]: GENERIC:12313; reactive part L-methionine residue (CHEBI:16044)
- S-adenosyl-L-methionine [S-adenosyl-L-methionine zwitterion]: CHEBI:59789; formula C15H23N6O5S, charge 1; SMILES C[S+](CC[C@H]([NH3+])C(=O)[O-])C[C@H]1O[C@@H](n2cnc3c(N)ncnc32)[C@H](O)[C@@H]1O
Right side:
- S-methyl-L-methionyl-[protein]: GENERIC:15592; reactive part S-methyl-L-methionine residue (CHEBI:142742)
- S-adenosyl-L-homocysteine [S-adenosyl-L-homocysteine zwitterion]: CHEBI:57856; formula C14H20N6O5S, charge 0; SMILES Nc1ncnc2c1ncn2[C@@H]1O[C@H](CSCC[C@H]([NH3+])C(=O)[O-])[C@@H](O)[C@H]1O
Reaction SMILES (left to right): *N[C@@H](CCSC)C(*)=O.C[S+](CC[C@H]([NH3+])C(=O)[O-])C[C@H]1O[C@@H](N2C=NC3=C2N=CN=C3N)[C@H](O)[C@@H]1O>>*N[C@@H](CC[S+](C)C)C(*)=O.NC1=NC=NC2=C1N=CN2[C@@H]1O[C@H](CSCC[C@H]([NH3+])C(=O)[O-])[C@@H](O)[C@H]1O
Status: approved, chemically balanced.

Enzymes curated in Swiss-Prot (23 proteins, 23 organisms):
- Aspergillus nidulans (strain FGSC A4 / ATCC 38163 / CBS 112.46 / NRRL 194 / M139) (Emericella nidulans): laeA, Protein-methionine methyltransferase laeA (C8VQG9; physiological direction left-to-right; experimental; PMID:23532849)
- Arthrobotrys flagrans (Nematode-trapping fungus) (Trichothecium flagrans): laeA, Protein-methionine methyltransferase laeA (A0A437A6S9; physiological direction left-to-right; by similarity)
- Aspergillus flavus (strain ATCC 200026 / FGSC A1120 / IAM 13836 / NRRL 3357 / JCM 12722 / SRRC 167): laeA, Secondary metabolism regulator laeA (B8N406; physiological direction left-to-right; by similarity)
- Aspergillus fumigatus (strain ATCC MYA-4609 / CBS 101355 / FGSC A1100 / Af293) (Neosartorya fumigata): laeA, Secondary metabolism regulator laeA (Q4WRY5; physiological direction left-to-right; by similarity)
- Aspergillus fumisynnematus: laeA, Secondary metabolism regulator laeA (A0A0H4LJX8; physiological direction left-to-right; by similarity)
- Aspergillus nidulans (Emericella nidulans): laeA, Secondary metabolism regulator laeA (Q6TLK5; physiological direction left-to-right; by similarity)
- Aspergillus niger (strain ATCC 1015 / CBS 113.46 / FGSC A1144 / LSHB Ac4 / NCTC 3858a / NRRL 328 / USDA 3528.7): laeA, Secondary metabolism regulator laeA (G3XRG4; physiological direction left-to-right; by similarity)
- Aspergillus oryzae (strain ATCC 42149 / RIB 40) (Yellow koji mold): laeA, Secondary metabolism regulator laeA (Q2ULA2; physiological direction left-to-right; by similarity)
- Botrytis cinerea (strain B05.10) (Noble rot fungus) (Botryotinia fuckeliana): LAE1, Secondary metabolism regulator LAE1 (A0A0B5L7R4; physiological direction left-to-right; by similarity)
- Chaetomium globosum (strain ATCC 6205 / CBS 148.51 / DSM 1962 / NBRC 6347 / NRRL 1970) (Soil fungus): laeA, Protein-methionine methyltransferase laeA (Q2HDL4; physiological direction left-to-right; by similarity)
- Cochliobolus heterostrophus (strain C5 / ATCC 48332 / race O) (Southern corn leaf blight fungus) (Bipolaris maydis): LAE1, Secondary metabolism regulator LAE1 (M2SNN6; physiological direction left-to-right; by similarity)
- Coprinopsis cinerea (strain Okayama-7 / 130 / ATCC MYA-4618 / FGSC 9003) (Inky cap fungus) (Hormographiella aspergillata): CC1G_00498, Secondary metabolism regulator laeA (A8N374; physiological direction left-to-right; by similarity)
- Cytospora mali (Apple Valsa canker fungus) (Valsa mali): laeA, Protein-methionine methyltransferase laeA (A0A194W185; physiological direction left-to-right; by similarity)
- Fusarium oxysporum f. sp. lycopersici (strain 4287 / CBS 123668 / FGSC 9935 / NRRL 34936) (Fusarium vascular wilt of tomato): laeA, Secondary metabolism regulator laeA (A0A0J9UBD6; physiological direction left-to-right; by similarity)
- Gibberella fujikuroi (strain CBS 195.34 / IMI 58289 / NRRL A-6831) (Bakanae and foot rot disease fungus) (Fusarium fujikuroi): LAE1, Secondary metabolism regulator LAE1 (S0DQI7; physiological direction left-to-right; by similarity)
- Gibberella moniliformis (strain M3125 / FGSC 7600) (Maize ear and stalk rot fungus) (Fusarium verticillioides): LAE1, Secondary metabolism regulator LAE1 (W7LAD1; physiological direction left-to-right; by similarity)
- Gibberella zeae (strain ATCC MYA-4620 / CBS 123657 / FGSC 9075 / NRRL 31084 / PH-1) (Wheat head blight fungus) (Fusarium graminearum): laeA, Secondary metabolism regulator laeA (I1RAW4; physiological direction left-to-right; by similarity)
- Monascus pilosus (Red mold): laeA, Secondary metabolism regulator laeA (A2SUH3; physiological direction left-to-right; by similarity)
- Penicillium rubens (strain ATCC 28089 / DSM 1075 / NRRL 1951 / Wisconsin 54-1255) (Penicillium chrysogenum): laeA, Secondary metabolism regulator laeA (B6H9U8; physiological direction left-to-right; by similarity)
- Pyricularia oryzae (strain 70-15 / ATCC MYA-4617 / FGSC 8958) (Rice blast fungus) (Magnaporthe oryzae): LAE1, Secondary metabolism regulator LAE1 (G4MXJ9; physiological direction left-to-right; by similarity)
- Trichoderma atroviride (Hypocrea atroviridis): LAE1, Secondary metabolism regulator LAE1 (T1T504; physiological direction left-to-right; by similarity)
- Trichoderma atroviride (strain ATCC 20476 / IMI 206040) (Hypocrea atroviridis): LAE1, Secondary metabolism regulator LAE1 (G9P9X3; physiological direction left-to-right; by similarity)
- Trichoderma reesei (strain QM6a) (Filamentous fungus) (Hypocrea jecorina): LAE1, Secondary metabolism regulator LAE1 (G0RNN3; physiological direction left-to-right; by similarity)

Literature: PMID:23532849, PMID:2981218

These participants make up RHEA:60560: L-methionyl-[protein] + S-adenosyl-L-methionine = S-methyl-L-methionyl-[protein] + S-adenosyl-L-homocysteine
